Ligand: DBH+SLC18A2
Organism: Homo sapiens

Receptors in cell-cell communication lists:
ADRA1A (Alpha-1A adrenergic receptor): listed by CellChatDB v2, OmniPath ligrecextra; Noradrenaline signalling; non-protein signaling; PMID 29733063
ADRA1B (Alpha-1B adrenergic receptor): listed by CellChatDB v2, OmniPath ligrecextra; Noradrenaline signalling; non-protein signaling; PMID 29733063
ADRA1D (Alpha-1D adrenergic receptor): listed by CellChatDB v2, OmniPath ligrecextra; Noradrenaline signalling; non-protein signaling; PMID 29733063
ADRA2A (Alpha-2A adrenergic receptor): listed by CellChatDB v2, OmniPath ligrecextra; Noradrenaline signalling; non-protein signaling; PMID 29733063
ADRA2B (Alpha-2B adrenergic receptor): listed by CellChatDB v2, OmniPath ligrecextra; Noradrenaline signalling; non-protein signaling; PMID 29733063
ADRA2C (Alpha-2C adrenergic receptor): listed by CellChatDB v2, OmniPath ligrecextra; Noradrenaline signalling; non-protein signaling; PMID 29733063
ADRB1 (Beta-1 adrenergic receptor): listed by CellChatDB v2, OmniPath ligrecextra; Noradrenaline signalling; non-protein signaling; PMID 29733063
ADRB2 (Beta-2 adrenergic receptor): listed by CellChatDB v2, OmniPath ligrecextra; Noradrenaline signalling; non-protein signaling; PMID 29733063
ADRB3 (Beta-3 adrenergic receptor): listed by CellChatDB v2, OmniPath ligrecextra; Noradrenaline signalling; non-protein signaling; PMID 29733063